Caption: The neuroactive steroids assessed in the study are shown in bold font. The progesterone pathway is highlighted in shaded grey area.
Paper: Neuroactive Steroid Levels and Cocaine Use Chronicity in Men and Women with Cocaine Use Disorder Receiving Progesterone or Placebo. Verica Milivojevic, et al. Am J Addict. 2019 Jan;28(1):16-21. PMC6542258, Figure 2
Pathway figure: Neuroactive steroid synthesis pathway
